UDP-L-arabinofuranose (cpd19365) in ModelSEED biochemistry

formula C14H20N2O16P2, charge -2, mass 536.0; SMILES O=c1ccn([C@@H]2O[C@H](COP(=O)([O-])OP(=O)([O-])O[C@H]3O[C@@H](CO)[C@H](O)[C@H]3O)[C@@H](O)[C@H]2O)c(=O)[nH]1; InChIKey QGNZSCRNMXQWNR-IAZOVDBXSA-L

Synonyms: UDP-beta-L-Araf dianion; UDP-beta-L-Araf(2-); UDP-beta-L-arabinofuranose; UDP-beta-L-arabinofuranose dianion; uridine 5'-[3-(L-arabinofuranosyl) diphosphate]; uridine 5'-diphospho-beta-L-arabinofuranose dianion; uridine 5'-diphospho-beta-L-arabinofuranose(2-)

KEGG C18094; MetaCyc CPD-12511; ChEBI 61463

Formed in:
- UDP-L-arabinose <=> UDP-L-arabinofuranose (rxn15898, EC 5.4.99.30)
- UDP + H+ + beta-L-Arabinose 1-phosphate <=> Phosphate + UDP-L-arabinofuranose (rxn37281, EC 2.7.7.37)
Consumed in:
- UDP-L-arabinofuranose + Protein-hydroxyprolines <=> UDP + H+ + Proteins-hydroxyproline-arabinofuranoses (rxn47059, EC 2.4.2.58)
- UDP-L-arabinofuranose + trans-4-hydroxy-L-prolyl-[protein] <=> UDP + H+ + O-(beta-L-arabinofuranosyl)-trans-4-hydroxy-L-prolyl-[protein] (rxn52810)